Pathway: phospholipid metabolism
Organism: Shewanella oneidensis (strain ATCC 700550 / JCM 31522 / CIP 106686 / LMG 19005 / NCIMB 14063 / MR-1)

Class: Lipid metabolism

Member: Phosphate acyltransferase, gene plsX (SO_2779), UniProt Q8EDH0, EC 2.3.1.274
  a fatty acyl-[ACP] + phosphate = an acyl phosphate + holo-[ACP] [RHEA:42292]
  Location: Cytoplasm
  Function: Catalyzes the reversible formation of acyl-phosphate (acyl-PO(4)) from acyl-[acyl-carrier-protein] (acyl-ACP). This enzyme utilizes acyl-ACP as fatty acyl donor, but not acyl-CoA.
  Evidence for the pathway: by sequence model
Member: Glycerol-3-phosphate acyltransferase, gene plsY (SO_1290), UniProt P59251, EC 2.3.1.275
  an acyl phosphate + sn-glycerol 3-phosphate = a 1-acyl-sn-glycero-3-phosphate + phosphate [RHEA:34075]
  Location: Cell inner membrane; Multi-pass membrane protein
  Function: Catalyzes the transfer of an acyl group from acyl-phosphate (acyl-PO(4)) to glycerol-3-phosphate (G3P) to form lysophosphatidic acid (LPA). This enzyme utilizes acyl-phosphate as fatty acyl donor, but not acyl-CoA or acyl-ACP.
  Evidence for the pathway: by sequence model
